CFLAR-AS1 (Homo sapiens): relations recorded in Comparative Toxicogenomics Database

CFLAR-AS1 is affected by S-(1,2-dichlorovinyl)-L-cysteine [PMID 35811015]; aldehyde [PMID 25014914]; benzo[a]pyrene [PMID 32234424]; butanal [PMID 26079696]; cisplatin [PMID 27392435]; lipopolysaccharide [PMID 35811015]; methylisothiazolinone [PMID 31629900]; pentanal [PMID 26079696]; propanal [PMID 26079696].